Reactions of EC class 1.1.2 outside named pathways (BKMS-react)

1. polyvinyl alcohol + ferricytochrome c = oxidized polyvinyl alcohol + ferrocytochrome c + H+
   enzyme: polyvinyl alcohol dehydrogenase (cytochrome) (EC 1.1.2.6)
   note: natural substrates, generic, polymer, protein
   ids: KEGG R03136; BRENDA BR29374
2. a primary alcohol + 2 ferricytochrome cL = an aldehyde + 2 ferrocytochrome cL + 2 H+
   enzyme: methanol dehydrogenase (cytochrome c) (EC 1.1.2.7)
   note: natural substrates, generic, protein
   ids: MetaCyc RXN-11332; BRENDA BR49055
3. butan-1-ol + 2 ferricytochrome c = butanal + 2 ferrocytochrome c + 2 H+
   enzyme: 1-butanol dehydrogenase (cytochrome c) (EC 1.1.2.9)
   note: natural substrates, protein
   ids: BRENDA BR51645
4. 2-Propyn-1-ol + 2 Ferricytochrome c <=> 2-Propynal + 2 Ferrocytochrome c + 2 H+
   enzyme: alcohol dehydrogenase (cytochrome c) (EC 1.1.2.8)
   note: natural substrates, protein
   ids: KEGG R05062
5. D-Glucoside + Ferricytochrome c <=> 3-Dehydro-D-glucoside + Ferrocytochrome c
   enzyme: glucoside 3-dehydrogenase (cytochrome c) (EC 1.1.2.11)
   note: natural substrates, protein
   ids: 
6. D-mannitol + oxidized c-type cytochrome = keto-D-fructose + reduced c-type cytochrome + H+
   enzyme: mannitol dehydrogenase (cytochrome) (EC 1.1.2.2)
   note: natural substrates, generic, protein
   ids: MetaCyc MANNITOL-DEHYDROGENASE-CYTOCHROME-RXN
7. primary alcohol + oxidized cytochrome c550 = aldehyde + reduced cytochrome c550 + H+
   enzyme: alcohol dehydrogenase (cytochrome c) (EC 1.1.2.8)
   note: natural substrates, generic, protein
   ids: MetaCyc RXN-11333
8. D-glucopyranose + oxidized c-type cytochrome = 3-dehydro-D-glucopyranose + reduced c-type cytochrome + H+
   enzyme: glucoside 3-dehydrogenase (cytochrome c) (EC 1.1.2.11)
   note: natural substrates, generic, protein
   ids: MetaCyc RXN-20683
9. D-galactopyranose + oxidized c-type cytochrome = 3-dehydro-D-galactopyranose + reduced c-type cytochrome + H+
   enzyme: glucoside 3-dehydrogenase (cytochrome c) (EC 1.1.2.11)
   note: natural substrates, generic, protein
   ids: MetaCyc RXN-20684
10. D-glucoside + oxidized c-type cytochrome = 3-dehydro-D-glucoside + reduced c-type cytochrome + H+
   enzyme: glucoside 3-dehydrogenase (cytochrome c) (EC 1.1.2.11)
   note: natural substrates, generic, protein
   ids: MetaCyc RXN-20685
11. D-galactoside + oxidized c-type cytochrome = 3-dehydro-D-galactoside + reduced c-type cytochrome + H+
   enzyme: glucoside 3-dehydrogenase (cytochrome c) (EC 1.1.2.11)
   note: natural substrates, generic, protein
   ids: MetaCyc RXN-20686
12. alpha,alpha-trehalose + oxidized c-type cytochrome = 3'-dehydro-alpha,alpha-trehalose + reduced c-type cytochrome + H+
   enzyme: glucoside 3-dehydrogenase (cytochrome c) (EC 1.1.2.11)
   note: natural substrates, generic, protein
   ids: MetaCyc RXN-22802
13. maltose + oxidized c-type cytochrome = 3'-dehydromaltose + reduced c-type cytochrome + H+
   enzyme: glucoside 3-dehydrogenase (cytochrome c) (EC 1.1.2.11)
   note: natural substrates, generic, protein
   ids: MetaCyc RXN-22803
14. (R)-2-hydroxybutanoate + oxidized c-type cytochrome = 2-oxobutanoate + reduced c-type cytochrome + H+
   enzyme: D-lactate dehydrogenase (cytochrome) (EC 1.1.2.4)
   note: natural substrates, generic, protein
   ids: MetaCyc RXN-23098
15. glycolate + oxidized c-type cytochrome = glyoxylate + reduced c-type cytochrome + H+
   enzyme: D-lactate dehydrogenase (cytochrome) (EC 1.1.2.4)
   note: natural substrates, generic, protein
   ids: MetaCyc RXN-23099
16. ethylene glycol + oxidized cytochrome c550 = glycolaldehyde + reduced cytochrome c550 + H+
   enzyme: alcohol dehydrogenase (cytochrome c) (EC 1.1.2.8)
   note: natural substrates, generic, protein
   ids: MetaCyc RXN1G01-41
17. butan-1-ol + oxidized cytochrome c550 = 1-butanal + reduced cytochrome c550 + H+
   enzyme: alcohol dehydrogenase (cytochrome c) (EC 1.1.2.8)
   note: natural substrates, generic, protein
   ids: MetaCyc RXN1G01-42
18. diethylstilbestrol + pyrroloquinoline quinone = diethylstilbestrol 4-semiquinone + pyrroloquinoline quinol
   enzyme: alcohol dehydrogenase (cytochrome c) (EC 1.1.2.8)
   note: natural substrates
   ids: BRENDA BS440215
19. a primary alcohol + 2 ferricytochrome c = an aldehyde + 2 ferrocytochrome c + 2 H+
   enzyme: alcohol dehydrogenase (cytochrome c) (EC 1.1.2.8)
   note: natural substrates, generic, protein
   ids: BRENDA BR49233
20. polyvinyl alcohol + 2 ferricytochrome c = polyvinyl alcohol containing oxo-groups + 2 ferrocytochrome c + 2 H+
   enzyme: polyvinyl alcohol dehydrogenase (cytochrome) (EC 1.1.2.6)
   note: natural substrates, generic, polymer, protein
   ids: BRENDA BS402853
21. phenylethanol + ferricytochrome c = phenylacetaldehyde + ferrocytochrome c
   enzyme: quinoprotein methanol dehydrogenase (cytochrome c559) (EC 1.1.2.B3)
   note: natural substrates, protein
   ids: BRENDA BS398981
22. a D-pyranose + a ferricytochrome c = a dehydro-D-pyranose + a ferrocytochrome c + 2 H+
   enzyme: PQQ-dependent quinohemoprotein pyranose dehydrogenase (EC 1.1.2.B5)
   note: natural substrates, generic, protein
   ids: BRENDA BR52018
23. (S)-lactate + 2 flavocytochrome b2 = pyruvate + 2 ferrocytochrome c + 2 H+
   enzyme: L-lactate dehydrogenase (cytochrome) (EC 1.1.2.3)
   note: natural substrates, protein
   ids: BRENDA BS440049
24. a D-glucoside + a ferric c-type cytochrome = a 3-dehydro-D-glucoside + a ferrous c-type cytochrome
   enzyme: glucoside 3-dehydrogenase (cytochrome c) (EC 1.1.2.11)
   note: natural substrates, generic
   ids: BRENDA BR53440
25. alcohol + 2 cytochrome c550 = aldehyde + 2 reduced cytochrome c550 + 2 H+
   enzyme: quinoprotein methanol dehydrogenase (cytochrome c559) (EC 1.1.2.B3)
   note: natural substrates, generic
   ids: BRENDA BR49058
26. polyvinyl alcohol + oxidized acceptor = polyvinyl alcohol containing oxo-groups + reduced acceptor
   enzyme: polyvinyl alcohol dehydrogenase (cytochrome) (EC 1.1.2.6)
   note: natural substrates, generic, polymer
   ids: BRENDA BS402855
27. methyl alpha-D-glucoside + cytochrome c551 = methyl alpha-D-3-oxoglucoside + ferrous cytochrome c551
   enzyme: glucoside 3-dehydrogenase (cytochrome c) (EC 1.1.2.11)
   note: natural substrates
   ids: BRENDA BS461641
28. methanol + oxidized cytochrome c XoxG = formaldehyde + reduced cytochrome c XoxG
   enzyme: lanthanide-dependent methanol dehydrogenase (EC 1.1.2.10)
   note: natural substrates
   ids: BRENDA BS454414
29. methanol + 2 oxidized cytochrome cGJ = formaldehyde + 2 reduced cytochrome cGJ
   enzyme: lanthanide-dependent methanol dehydrogenase (EC 1.1.2.10)
   note: natural substrates
   ids: BRENDA BS454412
30. methanol + 2 cytochrome cGJ = formaldehyde + 2 reduced cytochrome cGJ
   enzyme: lanthanide-dependent methanol dehydrogenase (EC 1.1.2.10)
   note: natural substrates
   ids: BRENDA BS460210
31. methanol + 2 ferricytochrome c551i = formaldehyde + 2 ferrocytochrome c551i + 2 H+
   enzyme: methanol dehydrogenase (cytochrome c) (EC 1.1.2.7); quinoprotein methanol dehydrogenase (cytochrome c551i) (EC 1.1.2.B2)
   note: natural substrates
   ids: BRENDA BR49057
32. methanol + 2 cytochrome c = formaldehyde + 2 reduced cytochrome c
   enzyme: alcohol dehydrogenase (cytochrome c) (EC 1.1.2.8)
   note: natural substrates, protein
   ids: BRENDA BS440320
33. butanol + 2 cytochrome c = butyraldehyde + 2 reduced cytochrome c
   enzyme: alcohol dehydrogenase (cytochrome c) (EC 1.1.2.8)
   note: natural substrates, protein
   ids: BRENDA BS440183
34. ethanol + ferricytochrome c550 = acetaldehyde + ferrocytochrome c550
   enzyme: quinoprotein methanol dehydrogenase (cytochrome c559) (EC 1.1.2.B3)
   note: natural substrates
   ids: BRENDA BS398869